Curated chemical-gene interactions, Comparative Toxicogenomics Database
Organism: organism not stated

The compound affects the localization of protein:
- PRKN (PMID 22872702)

Compound: Valinomycin (MeSH D014634)
